Pathway figure: A20 in the nuclear factor-kappa-B (NFKB) pathway
Paper: The genetics of lupus: a functional perspective. Sandra G Guerra, et al. Arthritis Res Ther. 2012;14(3):211-211. PMC3446495, F2

Caption: The role of A20 in the nuclear factor-kappa-B (NF-κB) pathway. A20 ubiquitinates TRAF6, which is bound to the IKK complex (IKKγ, IKKα, and IKKβ). The IKK complex then becomes phosphorylated, propagating proteasomal degradation of IKβα and, in turn, allowing NF-κB translocation to the nucleus and propagating target gene transcription. IKK, IκB kinase; IRAK, interleukin-1 receptor-associated kinase; MyD88, myeloid diff erentiation primary response gene (88); P, phosphate; TRAF6, tumor necrosis factor receptor-associated kinase 6.
